Reaction: Long-chain 3-hydroxysterol ester (MNXM1089648) + CoA (MNXM727276) = a long-chain fatty acyl-CoA (MNXM146118) + 3beta-Hydroxysterol (MNXM729150)
Not balanced or not checked.
Compounds:
- Long-chain 3-hydroxysterol ester (MNXM1089648; keggC:C22215), C18H27O2*, charge 0, SMILES [*]C(=O)OC1CCC2C(CCC3C4CCCC4CCC23)C1
- CoA (MNXM727276; chebi:57287), C21H32N7O16P3S, charge -4, SMILES CC(C)(COP(=O)([O-])OP(=O)([O-])OC[C@H]1O[C@@H](N2C=NC3=C2N=CN=C3N)[C@H](O)[C@@H]1OP(=O)([O-])[O-])[C@@H](O)C(=O)NCCC(=O)NCCS
- a long-chain fatty acyl-CoA (MNXM146118; chebi:83139), C22H31N7O17P3S*, charge -4, SMILES [*]C(=O)SCCNC(=O)CCNC(=O)[C@H](O)C(C)(C)COP(=O)([O-])OP(=O)([O-])OC[C@H]1O[C@@H](N2C=NC3=C2N=CN=C3N)[C@H](O)[C@@H]1OP(=O)([O-])[O-]
- 3beta-Hydroxysterol (MNXM729150; seedM:cpd01808), C17H28O, charge 0, SMILES O[C@H]1CCC2C(CCC3C4CCCC4CCC23)C1

The same reaction in each source database:
- KEGG: Long-chain acyl-CoA + Sterol <=> CoA + Long-chain 3-hydroxysterol ester

Names: long-chain acyl-CoA:sterol O-acyltransferase; sterol O-acyltransferase
EC numbers: 2.3.1.26 (sterol O-acyltransferase)
Source identifiers: KEGG R12496
MetaNetX MNXR163873
